ANKRD9: pathway-derived functional interactions
Reactome functional interaction network. Organism: Homo sapiens.

ANKRD9 is acted on by [catalysis] COPS2, COPS3, COPS4, COPS5, COPS6, COPS7A, COPS7B, COPS8, GPS1.
ANKRD9 is functionally linked, without direction, to [same complex, shared input] CAND1, CCDC22, COMMD1, DCUN1D1, NEDD8, UBE2F.
ANKRD9 is functionally linked, without direction, to [same complex] CUL5, ELOB, ELOC, RNF7.